# ArgR regulon

Organism: Gardnerella vaginalis 409-05
Source: RegPrecise 3
Regulator type: Transcription factor
Regulation mode: repressor (activator)
Size: 6 genes in 3 operons
Method: comparative genomics reconstruction; positions are relative to the first gene's start codon

Regulated operons:
- artX-artY-artZ. Sites: GTGTATAGTTATACAC at -63 (score 5.1); ATACACATTAATGCAA at -53 (score 4). Genes: artX (HMPREF0424_1068): Predicted arginine ABC transporter, substrate-binding protein; artY (HMPREF0424_1067): Predicted arginine ABC transporter, permease protein; artZ (HMPREF0424_1066): Predicted arginine ABC transporter, ATP-binding protein.
- argR. Site: TAGCATTTTCATGCAT at -67 (score 4.3). Genes: argR (HMPREF0424_0673): Arginine metabolism transcriptional regulator ArgR, ArgR family.
- argG-argH. Sites: ATGTATAACTATAATT at -158 (score 3.9); TTGTTTATTTATTCAA at -37 (score 4.7). Genes: argG (HMPREF0424_0674): Argininosuccinate synthase (EC 6.3.4.5); argH (HMPREF0424_0675): Argininosuccinate lyase (EC 4.3.2.1).

Biological process: Arginine biosynthesis
Effector: Arginine
Regulator family: ArgR
Regulator locus tag: HMPREF0424_0673
Regulog: ArgR - Bifidobacteriaceae
